Staphylococcus aureus Transcriptome Data and Metabolic Modelling Investigate the Interplay of Ser/Thr Kinase PknB, Its Phosphatase Stp, the glmR/yvcK Regulon and the cdaA Operon for Metabolic Adaptation
Staphylococcus aureus Transcriptome Data and Metabolic Modelling Investigate the Interplay of Ser/Thr Kinase PknB, Its Phosphatase Stp, the glmR/yvcK Regulon and the cdaA Operon for Metabolic Adaptation. Chunguang Liang, et al. Microorganisms. 2021 Oct;9(10):2148. PMC8537086, F4

Interactome analysis of PknB protein. The PknB molecule interacts with the proteins involved in central carbon metabolism, nucleic acid synthesis pathways, pentose phosphate pathway, teichoic acid synthesis and the enzymes associated with peptidoglycan (PGN) synthesis. Shown are the different types of interactions: Experimentally verified substrate for phosphorylation by PknB, experimentally verified protein–protein interaction (including data from databases such as the STRING database) and metabolic interactions. Proteins interacting directly with PknB are shown with a blue arrow, and other interactions are indicated by a black arrow. GlmS, GlmU and GlmR proteins are involved in a chain of reactions that regulate central carbon metabolism by interacting with PknB (marked with a maroon arrow). The interactions of Fem proteins (FemA and FemB) are highlighted with an orange arrow. The doted lines indicate different substrates of PknB according to interactome analysis. In the protein interaction network, the central role played by GlmR in association with PknB (green) is shown. GlmR-GlmS-GlmU proteins participate in the cascade of reactions in response to the availability of a nutrient carbon source, thereby regulating different pathways, such as peptidoglycan biosynthesis. The proteins marked with an asterisk (*) are direct interaction partners by PknB substrate phosphorylation according to [].
